# unc-43

Organism: Caenorhabditis elegans
Source: iPTMnet
Note: the organism is that of the substrates

Substrates (phosphorylation sites) (1):
- unc-43 (Calcium/calmodulin-dependent protein kinase II association-domain domain-containing protein;Calcium/calmodulin-dependent protein kinase type II): T284 (UniProt); PMID 16325579
